CEACAM1 (carcinoembryonic antigen-related cell adhesion molecule 1 (biliary glycoprotein))
Signalling relations curated in SPIKE. Organism: Homo sapiens.

- Upstream: EGFR activates (+) CEACAM1 by phosphorylation [Abou-Rjaily 2004, PMID 15467833]
- Upstream: SOX9 regulates (effect not stated) CEACAM1 by transcription regulation [Zalzali 2008, PMID 18794798]
- Interacts with: PTPN6 (IP) [PMID 16189514]; PTPN11 (IP) [PMID 16189514]; ANXA2 (IP) [PMID 16189514]; CLEC4M (IP) [PMID 16246332]; SHC1 (IP) [PMID 15467833, 16189514]